CDH5: pathway-derived functional interactions
Reactome functional interaction network. Organism: Homo sapiens.

CDH5 acts on [activation] PTPRJ.
CDH5 is acted on by [activation] RHOA.
CDH5 is acted on by [catalysis, same complex, shared input] CTNNB1.
CDH5 is acted on by [catalysis] FYN, PAK1, PAK2, PAK3.
CDH5 is acted on by [expression control] CTCF, RAD21.
CDH5 is functionally linked, without direction, to [same complex, shared input] ACTA1, ACTA2, ACTB, ACTBL2, ACTC1, ACTG1, ACTG2, CTNNA1, CTNNA2, CTNND1, JUP, PIK3CA, PIK3CB, PIK3CD, PIK3R2.
CDH5 is functionally linked, without direction, to [same complex] CTNNA3, CTNNAL1, FLT4, IQGAP1, KDR, PECAM1, VEGFA.
CDH5 is functionally linked, without direction, to [shared input] CDH1, CDH10, CDH11, CDH12, CDH13, CDH15, CDH16, CDH17, CDH18, CDH19, CDH20, CDH22, CDH23, CDH24, CDH3, CDH4, CDH6, CDH7, CDH8, CDH9, CDHR1, CDHR2, CELSR1, CELSR2, CELSR3, DCHS1, FAT1, FAT2, PCDH1, PCDH10, PCDH11X, PCDH11Y, PCDH12, PCDH15, PCDH20, PCDH7, PCDH8, PCDH9, PCDHA1, PCDHA10, PCDHA11, PCDHA12, PCDHA13, PCDHA2, PCDHA3, PCDHA4, PCDHA5, PCDHA6, PCDHA7, PCDHA8, PCDHA9, PCDHAC1, PCDHAC2, PCDHB1, PCDHB10, PCDHB11, PCDHB12, PCDHB13, PCDHB14, PCDHB15, PCDHB16, PCDHB2, PCDHB3, PCDHB4, PCDHB5, PCDHB6, PCDHB7, PCDHB8, PCDHGA1, PCDHGA10, PCDHGA11, PCDHGA12, PCDHGA2, PCDHGA3, PCDHGA5, PCDHGA6, PCDHGA7, PCDHGA8, PCDHGB1, PCDHGB2, PCDHGB4, PCDHGB6, PCDHGB7, PCDHGC3, PCDHGC4, PCDHGC5.